Curated chemical-gene interactions, Comparative Toxicogenomics Database
Organism: Bos taurus

Interactions in context:
- the compound affects the reaction [Cadmium results in increased expression of CHSY1 mRNA] (PMID 37532579)
- the compound affects the reaction [Cadmium results in increased expression of CHSY1 protein] (PMID 37532579)

Compound: bisindolylmaleimide I (MeSH C070515)
